Organism: Homo sapiens
Assembly: Heterohexamer

Components:
ENC1 (Ectoderm-neural cortex protein 1, UniProt O14682), 2 copies
RBX1 (E3 ubiquitin-protein ligase RBX1, UniProt P62877), 2 copies
CUL3 (Cullin-3, UniProt Q13618), 2 copies

EC: 2.3.2.32
Reactome: R-HSA-976101
Evidence: biological system reconstruction evidence based on inference from background scientific knowledge used in manual assertion (ECO:0005547)
References: PMID 36504893, PMID 24959344, PMID 29249570, PMID 35580799

Complex: CRL3 E3 ubiquitin ligase complex, ENC1 variant
Complex Portal accession: CPX-8241
Also called: BCR E3 ubiquitin ligase complex, KLHL37 variant; CRL3-KLHL37 complex; BCR E3 ubiquitin ligase complex, ENC1 variant; CRL3-ENC1 complex

E3 ubiquitin ligase which catalyzes the transfer of ubiquitin from an E2 enzyme to a substrate bound to a substrate receptor by promoting the formation of an isopeptide bond between the Ub carboxy-terminus and specific lysine side chains on the substrate. CRL3-ENC1 target proteins include the serine/threonine-protein kinases LATS1 (O95835) and LATS2 (Q9NRM7) which control the Hippo signaling pathway and thus cell proliferation and apoptosis.

Properties: The cullin protein (CUL3) acts as an assembly factor that provides a scaffold for assembly of a RING box-domain protein (RBX1) and a BTB (Bric-a-brac, Tramtrack, and Broad) domain-containing proteins as substrate receptor. The BTB adaptor domain dimerizes and recruits two CUL3 subunits into the CRL3 complex via an 8 amino acid N-terminal extension sequence of CUL3 which enables binding to the 3-box, a two-helix extension of the BTB domain, in a hydrophobic groove centrally located between the BTB and BACK domains of the adaptor. The BTB-containing proteins typically host a second protein-protein interaction domain, so that a single subunit functions as both adaptor and substrate-recognition module.

Gene Ontology: Cul3-RING ubiquitin ligase complex (GO:0031463); proteasome-mediated ubiquitin-dependent protein catabolic process (GO:0043161); ubiquitin protein ligase activity (GO:0061630); ubiquitin binding (GO:0043130)